Methohexital
Homo sapiens, Comparative Toxicogenomics Database, MeSH D008723

Methohexital results in decreased phosphorylation of protein:
- MAPK1, MAPK3 (PMID 15263067)

Interactions in context:
- Methohexital inhibits the reaction [[Tetradecanoylphorbol Acetate co-treated with Ionomycin] results in increased expression of JUN mRNA] (PMID 15263067)
- Methohexital inhibits the reaction [[Tetradecanoylphorbol Acetate co-treated with Ionomycin] results in increased activity of KRAS protein] (PMID 15263067)
- Methohexital inhibits the reaction [Guanosine 5'-O-(3-Thiotriphosphate) results in increased activity of RAC1 protein] (PMID 15263067)

Effects on cell and tissue processes:
- Methohexital results in decreased regulation of blood pressure, in Heart (PMID 3954922)
- Methohexital results in increased regulation of heart rate, in Heart (PMID 3954922)
